Organism: Homo sapiens
Source: Almen2009, functional category of intercellular communication
Parent category: transporter

Members (4):
NKAIN1, NKAIN2, NKAIN3, NKAIN4

Category: sodium potassium atpase